Pathway: 1,4-dihydroxy-2-naphthoate biosynthesis
Organism: Prochlorococcus marinus (strain MIT 9313)

Class: Quinol/quinone metabolism

Sub-pathway: 1,4-dihydroxy-2-naphthoate from chorismate
Step 2 of 7: 2-succinyl-5-enolpyruvyl-6-hydroxy-3-cyclohexene-1-carboxylate synthase, gene menD (PMT_0406), UniProt Q7V8E7, EC 2.2.1.9
  isochorismate + 2-oxoglutarate + H(+) = 5-enolpyruvoyl-6-hydroxy-2-succinyl-cyclohex-3-ene-1-carboxylate + CO2 [RHEA:25593]
  Cofactors: Mg(2+), Mn(2+), thiamine diphosphate
  Function: Catalyzes the thiamine diphosphate-dependent decarboxylation of 2-oxoglutarate and the subsequent addition of the resulting succinic semialdehyde-thiamine pyrophosphate anion to isochorismate to yield 2-succinyl-5-enolpyruvyl-6-hydroxy-3-cyclohexene-1-carboxylate (SEPHCHC).
  Evidence for the pathway: by sequence model
Step 7 of 7: 1,4-dihydroxy-2-naphthoyl-CoA hydrolase, gene PMT_2055, UniProt Q7V4A7, EC 3.1.2.28
  1,4-dihydroxy-2-naphthoyl-CoA + H2O = 1,4-dihydroxy-2-naphthoate + CoA + H(+) [RHEA:26309]
  Function: Catalyzes the hydrolysis of 1,4-dihydroxy-2-naphthoyl-CoA (DHNA-CoA) to 1,4-dihydroxy-2-naphthoate (DHNA), a reaction involved in phylloquinone (vitamin K1) biosynthesis.
  Evidence for the pathway: by sequence model
